# (Gal)3 (GlcNAc)5 (Man)3 (Neu5Ac)3
KEGG glycan G05697

[Properties]
* Mass: 2880.6
* Composition: (Gal)3 (GlcNAc)5 (Man)3 (Neu5Ac)3

[Cross-references]
* CCSD
* GlyTouCan: G62464EH
* JCGGDB: JCGG-STR011856
